MNXR191956: D-glycero-D-manno-hepose 1-phosphate adenyltransferase

Reaction: ADP-D-glycero-beta-D-manno-heptose (MNXM1107947) + diphosphate (MNXM11) = D-Glycero-D-manno-heptose 1-phosphate (MNXM1107954) + ATP (MNXM3)
Mass and charge balanced.
EC numbers: 2.7.7.70 (D-glycero-beta-D-manno-heptose 1-phosphate adenylyltransferase)

The same reaction in each source database:
- BiGG GMHEPAT (D-glycero-D-manno-hepose 1-phosphate adenyltransferase): ADP-D-glycero-D-manno-heptose + Diphosphate = ATP C10H12N5O13P3 + D-Glycero-D-manno-heptose 1-phosphate + H+
